Organism: Bacteroidaceae
Source: RegPrecise 3
Regulator type: Transcription factor
Regulation mode: activator
Genomes: Bacteroides thetaiotaomicron VPI-5482 (16 genes); Bacteroides ovatus ATCC 8483 (11 genes); Bacteroides vulgatus ATCC 8482 (10 genes); Bacteroides stercoris ATCC 43183 (5 genes); Bacteroides eggerthii DSM 20697 (6 genes); Bacteroides dorei DSM 17855 (10 genes); Bacteroides plebeius DSM 17135 (4 genes); Bacteroides cellulosilyticus DSM 14838 (6 genes)
Most common sites: TAAAATATACGA-(9)-CAAATATTACAA, CAAATAATACAC-(9)-TGAAAAGTGCAC, TAATAAATCCAC-(9)-TAAAAACTACAC, CAAAAAATCCAC-(9)-CAAATAGTGCAC, CAAAAAATACAC-(9)-TAAAAAATCCCA, CAAAAAATACAC-(9)-CAATAACTCCAC

Regulated gene orthologs, most conserved first:
- rhiN (Rhamnogalacturonyl hydrolase (EC 3.2.1.172)): 8 of 8 genomes (BT4108, BACOVA_04900, BVU_1797, BACSTE_03304, BACEGG_00863, BACDOR_03278, BACPLE_03451, BACCELL_03119)
- rgaE (Rhamnogalacturonan acetylesterase (EC 3.1.1.86)): 7 of 8 genomes (BT4109, BACOVA_04901, BVU_1798, BACSTE_03303, BACEGG_00864, BACDOR_03277, BACCELL_03120)
- pehX1 (Polygalacturonase (EC 3.2.1.15 )): 7 of 8 genomes (BT4187, BACOVA_05040, BVU_1985, BACSTE_03276, BACEGG_00876, BACDOR_03070, BACCELL_03143)
- GH88 (Glycosyl hydrolase, family 88): 6 of 8 genomes (BT4186, BACOVA_05039, BVU_1984, BACSTE_03277, BACDOR_03071, BACPLE_03118)
- susC_Rgu-1 (TonB-dependent outer membrane transporter of rhamnogalacturonan oligosaccharides): 6 of 8 genomes (BT4114, BACOVA_04911, BVU_1799, BACEGG_00870, BACDOR_03276, BACCELL_03135)
- susD_Rgu-1 (Outer membrane polysaccharide binding protein for rhamnogalacturonan oligomers): 6 of 8 genomes (BT4113, BACOVA_04910, BVU_1800, BACEGG_00869, BACDOR_03275, BACCELL_03134)
- pemB (Pectinesterase (EC 3.1.1.11)): 4 of 8 genomes (BT4110, BVU_1815, BACDOR_03255, BACPLE_03450)
- xylB (xylosidase/arabinosidase): 4 of 8 genomes (BT4185, BVU_1983, BACSTE_03278, BACDOR_03072)
- BT4112 (Predicted pectin lyase): 4 of 8 genomes (BT4112, BACOVA_04909, BACEGG_00868, BACCELL_03133)
- plyC1 (Pectate lyase C): 2 of 8 genomes (BT4116, BACOVA_04907)
- plyC4 (Pectate lyase C): 2 of 8 genomes (BVU_1813, BACDOR_03257)
- ytaP (Predicted hydrolase): 2 of 8 genomes (BVU_1814, BACDOR_03256)
- plyC2 (Pectate lyase C): 1 of 8 genomes (BT4119)
- BT4120 (Predicted pectin lyase): 1 of 8 genomes (BT4120)
- susC_Rgu-2 (TonB-dependent outer membrane transporter of rhamnogalacturonan oligosaccharides): 1 of 8 genomes (BT4121)
- susD_Rgu-2 (Outer membrane polysaccharide binding protein for rhamnogalacturonan oligosaccharides): 1 of 8 genomes (BT4122)
- pemC (Pectinesterase (EC 3.1.1.11)): 1 of 8 genomes (BACOVA_04908)
- BACCELL_03124 (Predicted deacetylase): 1 of 8 genomes (BACPLE_03449)

Regulog: HTCS_Rgu-1 - Bacteroidaceae
Biological process: Rhamnogalacturonides utilization
Effector: Rhamogalacturonate oligosaccharides; Galacturonate oligosaccharides
Regulator family: [Other]
